Category: PI3K-Akt signaling pathway; VEGF signaling pathway
Organism: Homo sapiens
Source: CPAD, pathway category

Members (2):
NLRC5, RAP2B